N(7)-methylguanine-tRNA biosynthesis in Prochlorococcus marinus (strain AS9601)

Class: tRNA modification

Member: tRNA (guanine-N(7)-)-methyltransferase, gene trmB (A9601_02621), UniProt A2BP39, EC 2.1.1.33
  guanosine(46) in tRNA + S-adenosyl-L-methionine = N(7)-methylguanosine(46) in tRNA + S-adenosyl-L-homocysteine [RHEA:42708]
  Evidence for the pathway: by sequence model
